N/A, Neurodegeneration leads to Increase, seizure
Key event relationship 3081, AOP-Wiki
Upstream event: N/A, Neurodegeneration
Downstream event: Increase, seizure

Part of:
- Neuron defect induced early behavioral change (AOP 471)